MNXR168052: reaction in the MetaNetX namespace

Reaction: CMP (MNXM1103302) + ganglioside GM2 (d18:1(4E)/18:0) (MNXM1363950) + H(+) (MNXM1) = CMP-N-acetyl-beta-neuraminate (MNXM1103953) + ganglioside GA2 (d18:1(4E)/18:0) (MNXM1368989)
Mass and charge balanced.
Compounds:
- CMP (MNXM1103302; chebi:60377), C9H12N3O8P, charge -2, SMILES NC1=NC(=O)N([C@@H]2O[C@H](COP(=O)([O-])[O-])[C@@H](O)[C@H]2O)C=C1
- ganglioside GM2 (d18:1(4E)/18:0) (MNXM1363950; chebi:78485), C67H120N3O26, charge -1, SMILES CCCCCCCCCCCCC/C=C/[C@@H](O)[C@H](CO[C@@H]1O[C@H](CO)[C@@H](O[C@@H]2O[C@H](CO)[C@H](O[C@@H]3O[C@H](CO)[C@H](O)[C@H](O)[C@H]3NC(C)=O)[C@H](O[C@]3(C(=O)[O-])C[C@H](O)[C@@H](NC(C)=O)[C@H]([C@H](O)[C@H](O)CO)O3)[C@H]2O)[C@H](O)[C@H]1O)NC(=O)CCCCCCCCCCCCCCCCC
- H(+) (MNXM1; mnx:PROTON), H, charge 1, SMILES [H+]
- CMP-N-acetyl-beta-neuraminate (MNXM1103953; chebi:57812), C20H29N4O16P, charge -2, SMILES CC(=O)N[C@H]1[C@H]([C@H](O)[C@H](O)CO)O[C@](OP(=O)([O-])OC[C@H]2O[C@@H](N3C=CC(N)=NC3=O)[C@H](O)[C@@H]2O)(C(=O)[O-])C[C@@H]1O
- ganglioside GA2 (d18:1(4E)/18:0) (MNXM1368989; chebi:78486), C56H104N2O18, charge 0, SMILES CCCCCCCCCCCCC/C=C/[C@@H](O)[C@H](CO[C@@H]1O[C@H](CO)[C@@H](O[C@@H]2O[C@H](CO)[C@H](O[C@@H]3O[C@H](CO)[C@H](O)[C@H](O)[C@H]3NC(C)=O)[C@H](O)[C@H]2O)[C@H](O)[C@H]1O)NC(=O)CCCCCCCCCCCCCCCCC

The same reaction in each source database:
- Rhea 41776: ganglioside GA2 (d18:1(4E)/18:0) + CMP-N-acetyl-beta-neuraminate = ganglioside GM2 (d18:1(4E)/18:0) + CMP + H(+)
